A KEGG ortholog group

[Pathways]
Two-component system (map02020)
Quorum sensing (map02024)

[Functional classification]
KEGG Orthology (KO) > Brite Hierarchies > Protein families: metabolism > Protein kinases
KEGG Orthology (KO) > Brite Hierarchies > Protein families: signaling and cellular processes > Two-component system
Enzymes > 2. Transferases > 2.7  Transferring phosphorus-containing groups > 2.7.13  Protein-histidine kinases > 2.7.13.3  histidine kinase
Protein kinases > Histidine kinases > Other
Two-component system > Other families > RpfC-RpfG (cell-to-cell signaling)

This ortholog is two-component system, sensor histidine kinase RpfC.
KEGG ortholog K10715
Symbol: rpfC
EC: 2.7.13.3

[Cross-references]
COG: COG0642 COG0784
GO: 0000155

[References]
Ryan RP et al. Cell-cell signaling in Xanthomonas campestris involves an HD-GYP domain protein that functions in cyclic di-GMP turnover. Proc Natl Acad Sci U S A 103:6712-7 (2006) doi:10.1073/pnas.0600345103
Chatterjee S et al. Living in two worlds: the plant and insect lifestyles of Xylella fastidiosa. Annu Rev Phytopathol 46:243-71 (2008) doi:10.1146/annurev.phyto.45.062806.094342
Dow M. Diversification of the function of cell-to-cell signaling in regulation of virulence within plant pathogenic xanthomonads. Sci Signal 1:pe23 (2008) doi:10.1126/stke.121pe23
